MAP3K13 (Homo sapiens): relations recorded in PhosphoSitePlus

MAP3K13 controls phosphorylation of TRIM25 [PMID 31186535].